fibroblast growth factor receptor 3
KEGG ortholog K05094
Symbol: FGFR3, CD333
EC: 2.7.10.1

## Pathways
- EGFR tyrosine kinase inhibitor resistance (map01521)
- MAPK signaling pathway (map04010)
- Ras signaling pathway (map04014)
- Rap1 signaling pathway (map04015)
- Calcium signaling pathway (map04020)
- Endocytosis (map04144)
- PI3K-Akt signaling pathway (map04151)
- Signaling pathways regulating pluripotency of stem cells (map04550)
- Regulation of actin cytoskeleton (map04810)
- Pathways in cancer (map05200)
- MicroRNAs in cancer (map05206)
- Bladder cancer (map05219)
- Central carbon metabolism in cancer (map05230)

## Diseases
- Multiple myeloma (H00010)
- Colorectal cancer (H00020)
- Bladder cancer (H00022)
- Testicular cancer (H00023)
- Cervical cancer (H00030)
- Syndromic craniosynostoses (H00458)
- FGFR3-related short limb skeletal dysplasia (H00505)
- Lacrimo-auriculo-dento-digital syndrome (H00642)
- CATSHL syndrome (H00997)
- Achondroplasia (H01749)
- Thanatophoric dysplasia (H01750)
- Crouzon syndrome (H01754)
- Muenke syndrome (H01990)
- Hypochondroplasia (H02068)
- SADDAN (H02069)
- Epidermal nevus (H02627)

## Functional classification
- KEGG Orthology (KO) > Brite Hierarchies > Protein families: metabolism > Protein kinases
- KEGG Orthology (KO) > Brite Hierarchies > Protein families: signaling and cellular processes > CD molecules
- Enzymes > 2. Transferases > 2.7  Transferring phosphorus-containing groups > 2.7.10  Protein-tyrosine kinases > 2.7.10.1  receptor protein-tyrosine kinase
- Protein kinases > Receptor tyrosine kinases (RTK) > FGFR family [OT]
- CD molecules > Proteins

## Genes in model organisms
- Homo sapiens (human): FGFR3
- Mus musculus (house mouse): Fgfr3
- Drosophila melanogaster (fruit fly): htl
- Rattus norvegicus (rat): Fgfr3
- Danio rerio (zebrafish): fgfr3

## Cross-references
- GO: 0005007

## References
- Terada M et al. Fibroblast growth factor receptor 3 lacking the Ig IIIb and transmembrane domains secreted from human squamous cell carcinoma DJM-1 binds to FGFs. Mol Cell Biol Res Commun 4:365-73 (2001) doi:10.1006/mcbr.2001.0306
